EC 3.4.24.69: bontoxilysin (BRENDA) (part 6 of 11)
Reaction: Limited hydrolysis of proteins of the neuroexocytosis apparatus, synaptobrevin (also known as neuronal vesicle-associated membrane protein, VAMP), synaptosome-associated protein of 25 kDa (SNAP25) or syntaxin. No detected action on small molecule substrates

Evans, E.R.; Skipper, P.J.; Shone, C.C. An assay for botulinum toxin types A, B and F that requires both functional binding and catalytic activities within the neurotoxin (2009), J. Appl. Microbiol., 107, 1384-1391.
Organisms: Clostridium botulinum
Natural substrates and products: SNAP-25 + H2O -> ? (i.e. 25-kDa synaptosome-associated protein, BoNT/A); VAMP + H2O -> ? (i.e. vesicle associated membrane protein or synaptobrevin, BoNT/B, and BoNT/F)
Substrates and products: synaptosome capture assay for the different serotype BoNTs, synaptosome from rat brains, overview
Specific activity: synaptosome capture assay for the different serotype BoNTs, synaptosome from rat brains, overview
pH optimum: different serotypes were found to possess different optimal cleavage pHs; 6.5 (BoNT/A1); 7.4 (BoNT/B1)
Temperature optimum: 37 °C (assay at)
Names used: BoNT/A1; BoNT/A2; BoNT/A3; BoNT/B1; BoNT/F; botulinum toxin type A; botulinum toxin type B; botulinum toxin type F

Thanongsaksrikul, J.; Srimanote, P.; Maneewatch, S.; Choowongkomon, K.; Tapchaisri, P.; Makino, S.; Kurazono, H.; Chaicumpa, W. A V H H that neutralizes the zinc metalloproteinase activity of botulinum neurotoxin type A (2010), J. Biol. Chem., 285, 9657-9666.
Organisms: Clostridium botulinum
Protein: botA (P10845)
Natural substrates and products: SNAP-25 + H2O -> ? (i.e. 25-kDa synaptosome-associated protein)
Substrates and products: SNRTRIDEANK(Dnp)RA(S-(N-[4-methyl-7-dimethylamino-coumarin-3-yl]-carboxamidomethyl)-L-cysteine)RML + H2O -> SNRTRIDEANK(Dnp) + RA(S-(N-[4-methyl-7-dimethylamino-coumarin-3-yl]-carboxamidomethyl)-L-cysteine)RML (a synthetic fluorogenic peptide substrate of BoTxA/LC, representing amino acid residues 187-203 of SNAP25, a cleavage site of the enzyme)
Metals and ions: Zn2+ (zinc-dependent metalloprotease)
Inhibitors (-): construction of type A-specific monoclonal antibodies using antigene heavy chain antibody fragment VH/VHH from a nonimmune camel, primers specific to human VH gene segments, and recombinant expression in phagemid-transformed Escherichia coli. The selected antibodies inhibiting the endopeptidase activity of BoTxA light chain and of botulism in hosts in vivo. Molecular docking and interface binding of BoTxA/LC and antibody VHH17; PTEN (a zinc-chelating agent)
Ki: binding and inhibition kinetics of antigene heavy chain antibody fragment VH/VHH-specific antibodies, overview
Subunits: x * 50000, type A botulinum neurotoxin light chain, SDS-PAGE
Molecular weight: 50000 Da (x * 50000, type A botulinum neurotoxin light chain, SDS-PAGE)
pH optimum: 7.4 (assay at)
Temperature optimum: 37 °C (assay at)
Application: drug development (the botulinum toxin is a target for development of specific drugs to treat botulism)
Names used: botulinum neurotoxin type A; BoTxA; type A botulinum neurotoxin

Nuss, J.E.; Ruthel, G.; Tressler, L.E.; Wanner, L.M.; Torres-Melendez, E.; Hale, M.L.; Bavari, S. Development of cell-based assays to measure botulinum neurotoxin serotype A activity using cleavage-sensitive antibodies (2010), J. Biomol. Screen., 15, 42-51.
Organisms: Clostridium botulinum
Substrates and products: SNAP-25 + H2O -> ? (i.e. 25-kDa synaptosome-associated protein, development of a BoNT/A-specific assay method, overview. Usage of BoNT/A cleavage-sensitive antibodies that only interact with full-length SNAP-25, the molecular target of the BoNT/A serotype. These antibodies exhibit high specificity for full-length SNAP-25, allowing the BoNT/A-mediated proteolysis of this protein to be measured in diverse assay formats, e.g. ELISA and immunofluorescent assay methods, detailed overview)
Metals and ions: Zn2+ (a zinc-metalloprotease)
Function: physiological function (botulinum neurotoxins cleave components of the SNARE, soluble N-ethylmaleimide-sensitive factor attachment protein receptor, protein complex, inhibiting acetylcholine release into neuromuscular junctions, resulting in flaccid paralysis and eventual death)
pH optimum: 7.4 (assay at)
Temperature optimum: 37 °C (assay at)
Names used: BoNT/A; botulinum neurotoxin serotype A

Shi, X.; Garcia, G.E.; Neill, R.J.; Gordon, R.K. TCEP treatment reduces proteolytic activity of BoNT/B in human neuronal SHSY-5Y cells (2009), J. Cell. Biochem., 107, 1021-1030.
Organisms: Clostridium botulinum
Natural substrates and products: VAMP2 + H2O -> ? (i.e. synaptobrevin-2 or vesicle-associated membrane protein 2)
Substrates and products: assay method measuring noradrenaline release in human neuronal SHSY-5Y cells; VAMP2 + H2O -> ? (i.e. vesicle-associated membrane protein 2 or synaptobrevin-2, with BoNT/B light chain. BoNT/B HT exhibits little ability to cleave its substrate VAMP-2, when its LC and HC subunits are held together by a disulfide bond); VAMPTide + H2O -> ? (a VAMP-2-derived peptide substrate, modified with FRET, with BoNT/B light chain)
Metals and ions: Zn2+ (a zinc-dependent endopeptidase)
Activators (+): tris-(2-carboxyethyl)-phosphine hydrochloride (i.e. TCEP, a non-odorous, oxygen-insensitive, non-toxic sulfhydryl reducing compound, activates proteolytic activity of BoNT/B in human neuronal SHSY-5Y cells maximally at 1mM, protects against BoNT/B inhibition of noradrenaline release, achieving 72% of the release from un-intoxicated controls. TCEP significantly changes the conformation of BoNT/B holotoxin)
Inhibitors (-): tris-(2-carboxyethyl)-phosphine hydrochloride (i.e. TCEP, a non-odorous, oxygen-insensitive, non-toxic sulfhydryl reducing compound, reduces proteolytic activity of BoNT/B in human neuronal SHSY-5Y cells at higher concentrations above 4 mM, protects against BoNT/B inhibition of noradrenaline release, achieving 72% of the release from un-intoxicated controls. TCEP significantly changes the conformation of BoNT/B holotoxin. But TCEP does not fragment un-nicked BoNT/B holotoxin)
Function: the catalytic light chain, LC, of botulinum neurotoxin B is unable to enter target neuronal cells by itself. It is brought into the cell, human neuronal SHSY-5Y cells, in association with the BoNT/B heavy chain, HC, through endocytosis
Subunits: the BoNT HC-LC subunits are held together by a single disulfide bond
pH optimum: 7.5 (assay at)
Temperature optimum: 22 °C (assay at room temperature)
Names used: BoNT/B; botulinum neurotoxin B

Shi, X.; Curran, J.E.; Liao, Z.; Gordon, R.K. The biological activity of ubiquitinated BoNT/B light chain in vitro and in human SHSY-5Y neuronal cells (2009), J. Cell. Biochem., 108, 660-667.
Organisms: Clostridium botulinum
Natural substrates and products: VAMP 2 + H2O -> ? (i.e. synaptobrevin-2 or vesicle-associated membrane protein 2)
Substrates and products: assay method measuring noradrenaline release in human neuronal SHSY-5Y cells; VAMP 2 + H2O -> ? (i.e. synaptobrevin-2 or vesicle-associated membrane protein 2, with BoNT/B light chain); VAMPTide + H2O -> ? (a VAMP-2-derived peptide substrate, modified with FRET, with BoNT/B light chain)
Metals and ions: Zn2+ (a zinc-dependent endopeptidase)
Inhibitors (-): expoxomicin (increases ubiquitination of BoNT/B light chain in neuronal cells. Ubiquitination in vitro and in cells decreases the biological activity of BoNT/B light chain); BoNT/B LC is processed for removal via the proteasome-dependent degradation pathway after ubiquitination in neuronal cells; phorbol 12-myristate 13-acetate (increases ubiquitination of BoNT/B light chain in neuronal cells. Ubiquitination in vitro and in cells decreases the biological activity of BoNT/B light chain)
Function: the toxin persists in neuronal cells for an extended period, it maintaines its ability to cleave VAMP2 in human neuronal cells for weeks; physiological function (after entering its target, the neuronal cell, BoNT/B is responsible for synaptobrevin-2, i.e. VAMP2, cleavage. This results in reduced neurotransmitter acetylcholine release from synaptic vesicles, yielding muscular paralysis)
Post-translational modification: BoNT/B LC is processed for removal via the proteasome-dependent degradation pathway after ubiquitination in neuronal cells
Application: drug development (the toxin is a target for development of inhibitors to treat muscular paralysis, and of drugs altering BoNT/B light chain ubiquitination to overcome botulinum persistence in neuronal cells)
Names used: BoNT/B; botulinum neurotoxin B

Li, B.; Pai, R.; Cardinale, S.C.; Butler, M.M.; Peet, N.P.; Moir, D.T.; Bavari, S.; Bowlin, T.L. Synthesis and biological evaluation of botulinum neurotoxin A protease inhibitors (2010), J. Med. Chem., 53, 2264-2276.
Organisms: Clostridium botulinum
Substrates and products: SNRTRIDEANK(Dnp)RA(S-(N-[4-methyl-7-dimethylamino-coumarin-3-yl]-carboxamidomethyl)-L-cysteine)RML + H2O -> SNRTRIDEANK(Dnp) + RA(S-(N-[4-methyl-7-dimethylamino-coumarin-3-yl]-carboxamidomethyl)-L-cysteine)RML (a SNAP-25 peptide, residues 187-203, substrate BoNT/A LC FRET-based assay)
Inhibitors (-): 2-(4-(2,4-dichlorophenoxy)phenyl)-6-(4,5-dihydro-1H-imidazol-2-yl)-1H-indole; 2-(4-(2-chloro-4-cyanophenoxy)phenyl)-1H-indole-6-carbonitrile; 2-(4-(2-chloro-4-cyanophenoxy)phenyl)-6-(4,5-dihydro-1H-imidazol-2-yl)indole; 2-(4-(4-(6-(1,4,5,6-tetrahydropyrimidin-2-yl)benzo[b]thiophen-2-yl)phenoxy)phenyl)-1,4,5,6-tetrahydropyrimidine; 2-(4-(4-(6-(4,5-dihydro-1H-imidazol-2-yl)benzo[b]thiophen-2-yl)phenoxy)phenyl)-4,5-dihydro-1H-imidazole; 2-(4-(4-(6-(5-hydroxy-1,4,5,6-tetrahydropyrimidin-2-yl)-1H-indol-2-yl)phenoxy)phenyl)-1,4,5,6-tetrahydropyrimidin-5-ol; 2-(4-(4-carbamoylphenoxy)phenyl)-1H-indole-6-carboxamide; 2-(4-(4-cyanophenoxy)phenyl)-1H-indole-6-carboximidamide; 2-(4-(4-cyanophenoxy)phenyl)indole-6-carbonitrile; 2-(4-(6-(1,4,5,6-tetrahydropyrimidin-2-yl)benzo[b]thiophen-2-yl)phenyl)-1,4,5,6-tetrahydropyrimidine; 2-(4-(6-(4,5-dihydro-1H-imidazol-2-yl)benzo[b]thiophen-2-yl)-phenyl)-4,5-dihydro-1H-imidazole; 2-(4-fluorophenyl)-1H-indole-6-carbonitrile; 2-(4-fluorophenyl)-1H-indole-6-carboxamide; 2-(4-fluorophenyl)-1H-indole-6-carboximidamide; 2-(4-methoxyphenyl)-1H-indole-6-carboxamide; 2-(4-methoxyphenyl)-1H-indole-6-carboximidamide; 2-(4-methoxyphenyl)-6-(4,5-dihydro-1H-imidazol-2-yl)-1H-indole; 2-(5-(4-cyanophenoxy)pyridin-2-yl)-1H-indole-6-carbonitrile; 2-(5-fluoro-2-pyridyl)-6-benzo[b]thiophenecarboxamide; 6-(1,4,5,6-tetrahydropyrimidin-2-yl)-2-(4-(4-(1,4,5,6-tetrahydropyrimidin-2-yl)phenoxy)phenyl)-1H-benzo[d]imidazole; 6-(1,4,5,6-tetrahydropyrimidin-2-yl)-2-(4-(4-(1,4,5,6-tetrahydropyrimidin-2-yl)phenoxy)phenyl)-1H-indole; 6-(1,4,5,6-tetrahydropyrimidin-2-yl)-2-{5-[4-(1,4,5,6-tetrahydropyrimidin-2-yl)phenoxy]pyridin-2-yl}-1H-indole; 6-(3,4,5,6-tetrahydropyrimidin-2-yl)-2-(4-(3,4,5,6-tetrahydropyrimidin-2-yl)phenyl)-1H-indole; 6-(4,5-dihydro-1H-imidazol-2-yl)-2-(4-(4,5-dihydro-1H-imidazol-2-yl)phenyl)-1H-indole; 6-(4,5-dihydro-1H-imidazol-2-yl)-2-(4-(4-(4,5-dihydro-1H-imidazol-2-yl)phenoxy)phenyl)-1H-benzo[d]imidazole; 6-(4,5-dihydro-1H-imidazol-2-yl)-2-(4-(4-(4,5-dihydro-1H-imidazol-2-yl)phenoxy)phenyl)-1H-indole; 6-(4,5-dihydro-1H-imidazol-2-yl)-2-(4-fluorophenyl)-1H-indole; 6-(4,5-dihydroimidazol-2-yl)-2-(5-(4-(4,5-dihydroimidazol-2-yl)phenoxy)pyridine-2-yl)indole; 6-chloro-2-(4-(4-(4,5-dihydro-1H-imidazol-2-yl)phenoxy)-phenyl)-1H-indole; cinnamic acid hydroxamate; development of specific potent inhibitors of BoNT/A light chain, structure-activity relationship studies, overview; N'-(2-(dimethylamino)ethyl)-2-(4-(4-(N'-2-(dimethylaminoethyl)carbamimidoyl)phenoxy)phenyl)-1H-indole-6-carboximidamide; N,N-bis(7-aminoheptyl)-1-benzyl-4-[3-(hydroxyamino)-3-oxopropyl]-5-(3-hydroxy-3,3-diphenylpropyl)-1H-pyrrole-2-carboxamide (a tetrasubstituted pyrrole inhibitor); N1-(6-(6-(4,5-dihydro-1H-imidazol-2-yl)benzo[b]thiophen-2-yl)-pyridine-3-yl)ethane-1,2-diamine; NSC 240898 (NSC 240898, a potent BoNT/A LC endopeptidase inhibitor, 75% inhibition at 0.02 mM, no cytotoxicity)
IC50: 0.0025 mM for N'-(2-(dimethylamino)ethyl)-2-(4-(4-(N'-2-(dimethylaminoethyl)carbamimidoyl)phenoxy)phenyl)-1H-indole-6-carboximidamide (pH 7.4, 37°C, BoNT/A light chain); 0.0071 mM for 2-(4-(4-(6-(4,5-dihydro-1H-imidazol-2-yl)benzo[b]thiophen-2-yl)phenoxy)phenyl)-4,5-dihydro-1H-imidazole (pH 7.4, 37°C, BoNT/A light chain); 0.0073 mM for 2-(4-(4-(6-(5-hydroxy-1,4,5,6-tetrahydropyrimidin-2-yl)-1H-indol-2-yl)phenoxy)phenyl)-1,4,5,6-tetrahydropyrimidin-5-ol (pH 7.4, 37°C, BoNT/A light chain); 0.011 mM for NSC 240898 (pH 7.4, 37°C, BoNT/A light chain); 0.0125 mM for 6-(4,5-dihydro-1H-imidazol-2-yl)-2-(4-(4-(4,5-dihydro-1H-imidazol-2-yl)phenoxy)phenyl)-1H-indole (pH 7.4, 37°C, BoNT/A light chain); 0.02 mM for 6-(4,5-dihydro-1H-imidazol-2-yl)-2-(4-(4,5-dihydro-1H-imidazol-2-yl)phenyl)-1H-indole (pH 7.4, 37°C, BoNT/A light chain); 0.021 mM for 6-(1,4,5,6-tetrahydropyrimidin-2-yl)-2-(4-(4-(1,4,5,6-tetrahydropyrimidin-2-yl)phenoxy)phenyl)-1H-indole (pH 7.4, 37°C, BoNT/A light chain); 0.0245 mM for 6-(4,5-dihydro-1H-imidazol-2-yl)-2-(4-(4-(4,5-dihydro-1H-imidazol-2-yl)phenoxy)phenyl)-1H-benzo[d]imidazole (pH 7.4, 37°C, BoNT/A light chain); 0.025 mM for 2-(4-(4-cyanophenoxy)phenyl)-1H-indole-6-carboximidamide (pH 7.4, 37°C, BoNT/A light chain); 0.025 mM for 2-(4-(2,4-dichlorophenoxy)phenyl)-6-(4,5-dihydro-1H-imidazol-2-yl)-1H-indole (pH 7.4, 37°C, BoNT/A light chain); 0.028 mM for 6-(1,4,5,6-tetrahydropyrimidin-2-yl)-2-(4-(4-(1,4,5,6-tetrahydropyrimidin-2-yl)phenoxy)phenyl)-1H-benzo[d]imidazole (pH 7.4, 37°C, BoNT/A light chain); 0.03 mM for 2-(4-(2-chloro-4-cyanophenoxy)phenyl)-6-(4,5-dihydro-1H-imidazol-2-yl)indole (pH 7.4, 37°C, BoNT/A light chain); 0.043 mM for 2-(4-(6-(4,5-dihydro-1H-imidazol-2-yl)benzo[b]thiophen-2-yl)-phenyl)-4,5-dihydro-1H-imidazole (pH 7.4, 37°C, BoNT/A light chain); 0.045 mM for 2-(4-methoxyphenyl)-6-(4,5-dihydro-1H-imidazol-2-yl)-1H-indole (pH 7.4, 37°C, BoNT/A light chain); 0.054 mM for 2-(4-(4-(6-(1,4,5,6-tetrahydropyrimidin-2-yl)benzo[b]thiophen-2-yl)phenoxy)phenyl)-1,4,5,6-tetrahydropyrimidine (pH 7.4, 37°C, BoNT/A light chain); 0.056 mM for N1-(6-(6-(4,5-dihydro-1H-imidazol-2-yl)benzo[b]thiophen-2-yl)-pyridine-3-yl)ethane-1,2-diamine (pH 7.4, 37°C, BoNT/A light chain); 0.067 mM for 6-(1,4,5,6-tetrahydropyrimidin-2-yl)-2-{5-[4-(1,4,5,6-tetrahydropyrimidin-2-yl)phenoxy]pyridin-2-yl}-1H-indole (pH 7.4, 37°C, BoNT/A light chain); 0.069 mM for 6-(4,5-dihydroimidazol-2-yl)-2-(5-(4-(4,5-dihydroimidazol-2-yl)phenoxy)pyridine-2-yl)indole (pH 7.4, 37°C, BoNT/A light chain); 0.1 mM for 2-(4-(4-cyanophenoxy)phenyl)indole-6-carbonitrile (pH 7.4, 37°C, BoNT/A light chain); 0.1 mM for 2-(4-(4-carbamoylphenoxy)phenyl)-1H-indole-6-carboxamide (pH 7.4, 37°C, BoNT/A light chain); 0.1 mM for 2-(5-(4-cyanophenoxy)pyridin-2-yl)-1H-indole-6-carbonitrile (pH 7.4, 37°C, BoNT/A light chain); 0.1 mM for 2-(4-(2-chloro-4-cyanophenoxy)phenyl)-1H-indole-6-carbonitrile (pH 7.4, 37°C, BoNT/A light chain); 0.1 mM for 6-chloro-2-(4-(4-(4,5-dihydro-1H-imidazol-2-yl)phenoxy)-phenyl)-1H-indole (pH 7.4, 37°C, BoNT/A light chain); 0.1 mM for 2-(4-fluorophenyl)-1H-indole-6-carbonitrile (pH 7.4, 37°C, BoNT/A light chain); 0.1 mM for 2-(4-fluorophenyl)-1H-indole-6-carboxamide (pH 7.4, 37°C, BoNT/A light chain); 0.1 mM for 2-(4-fluorophenyl)-1H-indole-6-carboximidamide (pH 7.4, 37°C, BoNT/A light chain); 0.1 mM for 6-(4,5-dihydro-1H-imidazol-2-yl)-2-(4-fluorophenyl)-1H-indole (pH 7.4, 37°C, BoNT/A light chain); 0.1 mM for 2-(4-methoxyphenyl)-1H-indole-6-carboxamide (pH 7.4, 37°C, BoNT/A light chain); 0.1 mM for 2-(4-methoxyphenyl)-1H-indole-6-carboximidamide (pH 7.4, 37°C, BoNT/A light chain); 0.1 mM for 6-(3,4,5,6-tetrahydropyrimidin-2-yl)-2-(4-(3,4,5,6-tetrahydropyrimidin-2-yl)phenyl)-1H-indole (pH 7.4, 37°C, BoNT/A light chain); 0.1 mM for 2-(4-(6-(1,4,5,6-tetrahydropyrimidin-2-yl)benzo[b]thiophen-2-yl)phenyl)-1,4,5,6-tetrahydropyrimidine (pH 7.4, 37°C, BoNT/A light chain); 0.1 mM for 2-(5-fluoro-2-pyridyl)-6-benzo[b]thiophenecarboxamide (pH 7.4, 37°C, BoNT/A light chain)
pH optimum: 7.4 (assay at)
Temperature optimum: 37 °C (assay at)
Names used: BoNT/A; botulinum neurotoxin a

Kumaran, D.; Eswaramoorthy, S.; Furey, W.; Navaza, J.; Sax, M.; Swaminathan, S. Domain organization in Clostridium botulinum neurotoxin type E is unique: its implication in faster translocation (2009), J. Mol. Biol., 386, 233-245.
Organisms: Clostridium botulinum
Protein: botE (Q00496)
Natural substrates and products: BoNT E first binds to GT1b on the presynaptic membrane, like all other BoNTs. In BoNT B, the sialic acid of the sialyllactose that partly mimics GT1b binds in a shallow cavity formed by Trp1261 and His1240,12 and interacts with Tyr1262 and His1240, binding mode, overviewThe GT1b binding site in BoNT E is similar to those in other BoNTs and tetanus neurotoxin
Substrates and products: active site structure, Tyr351 is close to both nucleophilic water and catalytic zinc, overview
Metals and ions: Zn2+ (the active-site zinc is coordinated by His212, His216, and Glu251, and nucleophilic water, which in turn is hydrogen-bonded to Glu213. Tyr351 is close to both nucleophilic water and catalytic zinc)
Function: the translocation-competent conformation in BoNT E is a probable reason for its faster toxic rate compared to BoNT A; physiological function (botulism, the disease caused by BoNT E, sets in faster than any other serotype because of its speedy internalization and translocation, and the present structure offers a credible explanation)
Subunits: in BoNT E, both the binding domain and the catalytic domain are on the same side of the translocation domain, and all three have mutual interfaces. This unique association may have an effect on the rate of translocation, with the molecule strategically positioned in the vesicle for quick entry into cytosol. Separation of the domains causes conformational changes. Domain organization of BoNT E, modelling, overview
Crystal structure: BoNT E holotoxin, sitting-drop vapor diffusion, 8 mg/ml toxin in 50 mM HEPES buffer and 100 mM NaCl at pH 7.0, is mixed in a 1:1 ratio with reservoir solution containing 10% PEG 8000, 100 mM NaCl, and 100 mM HEPES at pH 7.0 at 18 °C, crystals appear after 1 weeks and grow to full-size within 2 weeks, X-ray diffraction structure determination and analysis at 2.65 A resolution
Names used: BoNT E; Clostridium botulinum neurotoxin type E

Dong, J.; Thompson, A.A.; Fan, Y.; Lou, J.; Conrad, F.; Ho, M.; Pires-Alves, M.; Wilson, B.A.; Stevens, R.C.; Marks, J.D. A single-domain llama antibody potently inhibits the enzymatic activity of botulinum neurotoxin by binding to the non-catalytic alpha-exosite binding region (2010), J. Mol. Biol., 397, 1106-1118.
Organisms: Clostridium botulinum
Natural substrates and products: SNAP-25 + H2O -> ? (i.e. 25-kDa synaptosome-associated protein, a substrate of BoNT/A light chain)
Inhibitors (-): construction of a non-immune llama single-domain library for display on the surface of Saccharomyces cerevisiae and identification of a single-domain llama antibody that potently inhibits the enzymatic activity of BoNT/A light chain by binding to the non-catalytic alpha-exosite binding region, overview; single-domain llama antibody Aa1 (most potent antibody isolated from a single domain VHH, i.e. camelid heavy-chain variable region derived from heavy-chain-only antibody, antibodies, it is resistant to heat denaturation and reducing conditions. The Aa1 paratope coincides with an alpha-helical portion of the SNAP25 substrate. Structure of BoNT/A Lc-Aa1 VHH complex and inhibition mechanism, overview)
IC50: 0.00000047 mM for single-domain llama antibody Aa1 (pH not specified in the publication, temperature not specified in the publication)
Application: drug development (the BoNT/A Lc alpha-exosite is a target for inhibitor development)
Names used: BoNT/A; BoNT/A Lc endopeptidase; botulinum neurotoxin serotype BA

Caleo, M.; Antonucci, F.; Restani, L.; Mazzocchio, R. A reappraisal of the central effects of botulinum neurotoxin type A: by what mechanism? (2009), J. Neurochem., 109, 15-24.
Organisms: Clostridium botulinum
Protein: seven serotypes of BoNTs
Natural substrates and products: SNAP-25 + H2O -> ? (i.e. 25-kDa synaptosome-associated protein, substrate of BoNT/A, /E, and /C); VAMP + H2O -> ? (i.e. vesicle-associated membrane protein/synaptobrevin, substrate of BoNT/B, /D, /F, /G, and /C)
Function: retrograde transport and transcytosis of catalytically active BoNT/A in cells, mechanisms, overview; physiological function (BoNT/A is a metalloprotease that enters peripheral motor nerve terminals and blocks the release of acetylcholine via the specific cleavage of the synaptosomal-associated protein of 25 kDa. The C-terminus of the heavy chain. HC binds with extraordinary specificity to nerve terminals. Following receptor-mediated endocytosis and acidification of the endosome, the N-terminal portion of the heavy chain, HN, translocates LC across the vesicular membrane into the cytosol. LC acts as Zn2+-dependent endopeptidase to cleave essential protein components of the neurotransmitter release machinery, the SNARE, i.e. soluble N-ethylmaleimide-sensitive factor attachment protein receptor, proteins. This results in disruption of Ca2+-triggered fusion of synaptic vesicles with the plasma membrane. Central effects of BoNT/A and mechanism, detailed overview)
Subunits: each toxin is composed of a heavy, HC, 100 kDa, and a light chain, L, 50 kDa, linked by a disulfide bond and non-covalent interactions
Application: medicine (localized injections of BoNT/A are widely employed in clinical neurology to treat several human diseases characterized by muscle hyperactivity)
Names used: BoNT/A; botulinum neurotoxin a

Rummel, A.; Haefner, K.; Mahrhold, S.; Darashchonak, N.; Holt, M.; Jahn, R.; Beermann, S.; Karnath, T.; Bigalke, H.; Binz, T. Botulinum neurotoxins C, E and F bind gangliosides via a conserved binding site prior to stimulation-dependent uptake with botulinum neurotoxin F utilising the three isoforms of SV2 as second receptor (2009), J. Neurochem., 110, 1942-1954.
Organisms: Clostridium botulinum
Natural substrates and products: BoNT serotypes bind to structure of ganglioside GT1b receptors, structure and binding specificities, modelling, overview
Inhibitors (-): the toxicity of the enzyme is reduced in absence of gangliosides
Function: uptake of BoNT/A, B, E and G into cells requires a dual interaction with gangliosides and the synaptic vesicle proteins synaptotagmin or SV2. Interaction of SV2A, SV2B and SV2C with botulinum neurotoxin F HC, overview
Variants: E1172A (the binding of radioactively-labeled, in vitro translated HCE E1172A to rat brain synaptosomes is highly decreased to 8.5% of wild-type levels, as well as the binding of Escherichia coli derived HCE mutants to isolated GT1b); E1195A (the HCF mutant E1195A displays a diminished affinity of 31.6% to synaptosomes as well as a reduction of about 85% in binding to isolated GT1b compared to HCF wild-type); W1224L (the binding of radioactively-labeled, in vitro translated HCE W1224L to rat brain synaptosomes is highly decreased to 3.7% of wild-type levels, as well as the binding of Escherichia coli derived HCE mutants to isolated GT1b); W1250L (the HCF mutant W1250L displays a diminished affinity of 20.5% to synaptosomes as well as a reduction of about 85% in binding to isolated GT1b compared to HCF wild-type); W1266L (the mutant HCA W1266L that lacks ganglioside binding, does not interfere with BoNT/A neurotoxicity)
Subunits: the BoNT toxin is composed of a catalytic light chain, a heavy chain, and a translocation domain
Cloning: expression in Escherichia coli strains BL21(DE3) and M15 of GST-tagged HC-fragments pHCAS, pHCBS, pHCCS, pHCDS, pHCES, pHCFS, and pHCGS, and the full-length BoNT/A, BoNT/B, BoNT/D, BoNT/G, as well as pBoNTCS-Thro encoding full-length BoNT/C fused C-terminally to a Streptag and containing an Escherichia coli protease sensitive peptide between LC and HC
Purification: recombinant GST-tagged HC-fragments pHCAS, pHCBS, pHCCS, pHCDS, pHCES, pHCFS, and pHCGS, and the full-length BoNT/A, BoNT/B, BoNT/D, BoNT/G, and Strep-tagged pBoNTCS-Thro encoding from Escherichia coli by glutathione and streptavidin affinity chromatography, respectively
Names used: BoNT/A; BoNT/B; BoNT/C; BoNT/D; BoNT/E; BoNT/F; BoNT/G; botulinum neurotoxin C; botulinum neurotoxin E; botulinum neurotoxin F

Coffield, J.A.; Yan, X. Neuritogenic actions of botulinum neurotoxin A on cultured motor neurons (2009), J. Pharmacol. Exp. Ther., 330, 352-358.
Organisms: Clostridium botulinum
Natural substrates and products: SNAP-25 + H2O -> ? (i.e. 25-kDa synaptosomal-associated protein, substrate of BoNT/A)
Inhibitors (-): Triticum vulgaris lectin (a known competitive antagonist of BoNT, inhibits the activation of neurit outgrowth by BoNT/A)
Function: physiological function (BoNTs are extremely potent neuromuscular poisons that act through soluble N-ethylmaleimide-sensitive factor attachment protein receptor, SNARE, protein cleavage to inhibit neurotransmitter release. Ability of BoNT/A to eliminate localized transmitter and to induce nerve outgrowth.. BoNT/A potently stimulates neuritogenesis at concentrations as low as 0.01 nM in primary cultures enriched with motor neurons isolated from embryonic mouse spinal cord. Presence or absence of SNAP-25 cleavage by BoNT/A is not a determinant factor in BoNT/A-induced neuritogenesis)
Names used: BoNT serotype A; BoNT/A; botulinum neurotoxin a

Thyagarajan, B.; Krivitskaya, N.; Potian, J.G.; Hognason, K.; Garcia, C.C.; McArdle, J.J. Capsaicin protects mouse neuromuscular junctions from the neuroparalytic effects of botulinum neurotoxin A (2009), J. Pharmacol. Exp. Ther., 331, 361-371.
Organisms: Clostridium botulinum
Protein: serotype BoNT/A
Inhibitors (-): capsaicin interacts with TRPV1 receptors, transient receptor potential proteins of the vanilloid subfamily, on motor nerve endings to reduce BoNT/A uptake into Neuro 2a cells via a Ca2+-dependent mechanism, but capsaicin fails to protect against the neuroparalytic effects of BoNT/A. Capsaicin protects muscle functions and electromygraphic activity from the incapacitating effects of BoNT/A. Capsazepine pretreatment antagonizes the protective effect of capsaicin on acetylcholine release at high frequencies
Specific activity: BoNT/A activity in muscle, twitch tension, overview
Subunits: BoNT/A is composed of a heavy (HC) and light (LC) chain linked by a disulfide bond
Names used: BoNT/A; botulinum neurotoxin a

Pellett, S.; Tepp, W.H.; Toth, S.I.; Johnson, E.A. Comparison of the primary rat spinal cord cell (RSC) assay and the mouse bioassay for botulinum neurotoxin type A potency determination (2010), J. Pharmacol. Toxicol. Methods, 61, 304-310.
Organisms: Clostridium botulinum
Natural substrates and products: SNAP-25 + H2O -> ? (i.e. 25-kDa synaptosomal-associated protein)
Substrates and products: standard assay used to determine potency of clinical samples is the in vivo mouse bioassay, MBA, another possibilty is the primary rat spinal cord cells using RSC assay, that also permits sensitive and quantitative detection of BoNT/A, with usage of Sprague Dawley E15 rat pup spinal cords, Direct comparison of MBA and RSC assays, overview
Specific activity: 163-167 U/ml by MBA assay, 153 U/ml by RSC assay
Source tissue: commercial preparation
Temperature optimum: 37 °C (assay at)
Names used: BoNT/A; botulinum neurotoxin type A

Sun, S.; Ossandon, M.; Kostov, Y.; Rasooly, A. Lab-on-a-chip for botulinum neurotoxin a (BoNT-A) activity analysis (2009), Lab Chip, 9, 3275-3281.
Organisms: Clostridium botulinum
Substrates and products: SNAP-25 + H2O -> ? (i.e. 25-kDa synaptosome-associated protein, design and construction of a lab-on-a-chip for the in vitro detection of BoNT-A activity using an assay that measures cleavage of the fluorescence-labeled peptide substrate specific for BoNT-A by the toxin light chain, detection by Foerster resonance energy transfer, FRET, fluorescence, method development and evaluation, overview. The peptide substrate is labeled with internally labeled with the FRET pair fluorescein-thiocarbamoyl, FITC, and 4-(dimethyla-minoazo)benzene-4-carboxylic acid, DABCYL, or with FITC only for positive control)
Metals and ions: Zn2+ (Zn-dependent proteinase)
pH optimum: 7.5 (assay at)
Temperature optimum: 37 °C (assay at)
Names used: BoNT-A; botulinum neurotoxin a

Shi, J.; Li, T.; Hou, X.; Cai, K.; Bao, S.; Liu, H.; Gao, X.; Xiao, L.; Tu, W.; Wang, Q.; Yin, J.; Wang, H. Recombinant luminal domain of human synaptotagmin II in combination with gangliosides inhibits the toxicity of botulinum neurotoxins in mice (2010), Microbes Infect., 12, 319-323.
Organisms: Clostridium botulinum
Inhibitors (-): synaptotagmin II luminal domain (the luminal domain of syt II, syt II-LD, inhibits the toxicity of BoNT/B by interfering with the toxin-receptor interaction. It contains toxin-binding sites that have a high affinity for BoNT/B heavy chain. Recombinant syt II-LD in vivo provides protection against BoNT/B intoxication in mice models to about 30% survivals at 0.27 mg/ml of sytII-LD, the neutralization effect is improved by using gangliosides to 60% survivals. Syt II-LD specifically binds to BoNT/B compared to other BoNT serotypes, overview)
pH optimum: 7.4 (assay at)
Temperature optimum: 22 °C (assay at room temperature)
Names used: BoNT/B; botulinum neurotoxin B

Agarwal, R.; Schmidt, J.J.; Stafford, R.G.; Swaminathan, S. Mode of VAMP substrate recognition and inhibition of Clostridium botulinum neurotoxin F (2009), Nat. Struct. Mol. Biol., 16, 789-794.
Organisms: Clostridium botulinum
Protein: botF (P30996)
Natural substrates and products: VAMP + H2O -> ? (i.e. vesicle-associated membrane protein/synaptobrevin)
Substrates and products: VAMP + H2O -> ? (i.e. vesicle-associated membrane protein/synaptobrevin, activity with substrate fragments and mechanism of substrate recognition of BoNT F, overview. Arg133 and Arg171, which form part of two separate exosites, are crucial for substrate binding and catalysis. In exosite 2, BoNT F Arg133 has a dominant role in allowing docking of the V1-SNARE motif, by interacting with the main chain of VAMP Val43, the side chain of VAMP Glu41 and with a water that interacts with other main chain residues of VAMP. The VAMP E41A mutant is 470% cleavage resistant, as compared to the native VAMP)
Inhibitors (-): VAMP 22-58/Gln58D-cysteine (a substrate-based inhibitor, that binds to BoNT F in the canonical direction but is positioned specifically via three major exosites away from the active site); VAMP 27-58/Gln58D-cysteine (a substrate-based inhibitor, that binds to BoNT F in the canonical direction but is positioned specifically via three major exosites away from the active site. The cysteine sulfur of the inhibitors interacts with the zinc and exists as sulfinic acid)
IC50: 0.000001 mM for VAMP 22-58/Gln58D-cysteine (pH not specified in the publication, temperature not specified in the publication); 0.0000019 mM for VAMP 27-58/Gln58D-cysteine (pH not specified in the publication, temperature not specified in the publication)
Specific activity: activities of wild-type and mutant BoNT/Fs
Variants: E110A (the mutant shows similar activity to wild-type BoNT/F); K29A (the BoNT F K29A mutation does not abrogate VAMP cleavability); R133A (the BoNT/F mutant shows over 95% reduced activity with VAMP substrate compared to the wild-type enzyme); R133K (the BoNT/F mutant shows over 95% reduced activity with VAMP substrate compared to the wild-type enzyme); R171K (the exosite 1 variant BoNT F shows about 98% reduction in activity with VAMP compared to the wild-type enzyme); Y361A (the BoNT/F mutant shows about 18% reduction in activity with VAMP compared to the wild-type enzyme)
Crystal structure: BoNT/F in complex with inhibitors VAMP 22-58/Gln58D-cysteine and VAMP 27-58/Gln58D-cysteine, X-ray diffraction structure determination and analysis at 2.1 A and 2.17 A resolution, respectively
Application: medicine (BoNT/A is very effective in the therapy of a wide range of human syndromes characterized by hyperactivity of peripheral cholinergic nerve terminals)
Names used: BoNT F; Clostridium botulinum neurotoxin F